Organism: Coxiella burnetii (strain CbuK_Q154) (Coxiella burnetii (strain Q154))

Sub-pathway: CMP-3-deoxy-D-manno-octulosonate from 3-deoxy-D-manno-octulosonate and CTP
Step 1 of 1: 3-deoxy-manno-octulosonate cytidylyltransferase, gene kdsB (CbuK_1381), UniProt B6J8F8, EC 2.7.7.38
  3-deoxy-alpha-D-manno-oct-2-ulosonate + CTP = CMP-3-deoxy-beta-D-manno-octulosonate + diphosphate [RHEA:23448]
  Location: Cytoplasm
  Evidence for the pathway: by sequence model

Pathway: CMP-3-deoxy-D-manno-octulosonate biosynthesis (nucleotide-sugar biosynthesis) in Coxiella burnetii (strain CbuK_Q154) (Coxiella burnetii (strain Q154)).
